Fuentealb2016 - Genome-scale metabolic reconstruction (iPF215) of Piscirickettsia salmonis LF-89 (BioModels MODEL1610250000): biosintesis FAD
Organism: Piscirickettsia salmonis
4 reactions and 3 genes.

- FMN + ATP -> PPi (cpd00012_c0_c) + FAD in the cytoplasm. ATP:FMN adenylyltransferase (EC 2.7.7.2), encoded by 0000000.0.peg.623.
- D-Ribulose5-phosphate -> H+ (cpd00067_c0_c) + Formate + 3-4-dihydroxy-2-butanone4-phosphate in the cytoplasm. 3,4-Dihydroxy-2-butanone 4-phosphate synthase (EC 4.1.99.12), encoded by 0000000.0.peg.495.
- H+ (cpd00067_c0_c) + H2O (cpd00001_c0_c) + 2,5-Diamino-6-(5'-phosphoribosylamino)-4-pyrimidineone -> NH3 (cpd00013_c0_c) + 5-Amino-6--5-phosphoribosylaminouracil in the cytoplasm. 2,5-Diamino-6-hydroxy-4-(5-phosphoribosylamino)-pyrimidine (EC 3.5.4.26), encoded by 0000000.0.peg.493.
- 3 H2O (cpd00001_c0_c) + GTP -> H+ (cpd00067_c0_c) + Formate + PPi (cpd00012_c0_c) + 2,5-Diamino-6-(5'-phosphoribosylamino)-4-pyrimidineone in the cytoplasm. GTP 7,8-8,9-dihydrolase (pyrophosphate-forming) (EC 3.5.4.25), encoded by 0000000.0.peg.495.

Genes: 0000000.0.peg.623, 0000000.0.peg.493, 0000000.0.peg.495